Relations of Homo sapiens GAL3ST1 in KEGG, through Pathway Commons
Pathway Commons derived these pairs by rule from the database's reactions. Any PMIDs belong to those reactions, and may not test the pair.

GAL3ST1 catalyses a step that follows the step catalysed by AASDHPPT; CHST11; SULT1A1; SULT1A2; SULT1A3; SULT1A4; SULT2A1; SULT2B1.
GAL3ST1 catalyses a step that precedes the step catalysed by CHST11; SULT1A1; SULT1A2; SULT1A3; SULT1A4; SULT2A1; SULT2B1.